trans-Cinnamoyl beta-D-glucoside
KEGG compound C04164
Also called: 1-O-trans-Cinnamoyl-beta-D-glucopyranose

[Properties]
* Formula: C15H18O7
* Exact mass: 310.1053
* Mol weight: 310.30

[Reactions]
* UDP-glucose + trans-Cinnamate <=> UDP + trans-Cinnamoyl beta-D-glucoside (R02256, EC 2.4.1.177)
* trans-Cinnamoyl beta-D-glucoside + Methanol <=> Methyl cinnamate + D-Glucose (R04409, EC 2.3.1.152)
* trans-Cinnamoyl beta-D-glucoside + Ethanol <=> Ethyl cinnamate + D-Glucose (R04410, EC 2.3.1.152)
* trans-Cinnamoyl beta-D-glucoside + Alcohol <=> Alkyl cinnamate + D-Glucose (R04411, EC 2.3.1.152)
* trans-Cinnamoyl beta-D-glucoside + Propane-1-ol <=> Propyl cinnamate + D-Glucose (R05061, EC 2.3.1.152)

[Cross-references]
* PubChem: 6846
* ChEBI: 16279 167947
* J-GLOBAL: J741.380G
